Biocytin (cpd03293) in ModelSEED biochemistry

formula C16H28N4O4S, charge 0, mass 372.0; SMILES [NH3+][C@@H](CCCCNC(=O)CCCC[C@@H]1SCC2NC(=O)NC21)C(=O)[O-]; InChIKey BAQMYDQNMFBZNA-ATWGWHJKSA-N

Synonyms: N6-D-Biotinyl-L-lysine; epsilon-N-Biotinyl-L-lysine

KEGG C05552; BiGG biocyt

Formed in:
- 3 H2O + Holo-[carboxylase] <=> Biocytin + Peptide (rxn31455)
Consumed in:
- H2O + Biocytin <=> L-Lysine + BIOT (rxn00795, EC 3.5.1.12)
- Biocytin + Peptide <=> Holo-[carboxylase] (rxn06806, EC 3.4.-.-)
- Biocytin + 2 Peptide <=> 2 H2O + Holo-[carboxylase] (rxn15498, EC 3.4.-.-)